Myb/SANT domain containing
Organism: Homo sapiens
Source: HGNC, mainclass

Members (54):
BACC1, BDP1, CDC5L, CHD6, CHD7, CRAMP1, DMAP1, DMTF1, DNAJC1, DNAJC2, EP400, EZH1, EZH2, GON4L, MIDEAS, MIER1, MIER2, MIER3, MIS18BP1, MSANTD1, MSANTD2, MSANTD3, MSANTD4, MSANTD5, MTA1, MTA2, MTA3, MYB, MYBL1, MYBL2, MYPOP, MYSM1, NCOR1, NCOR2, RCOR1, RCOR2, RCOR3, RERE, SMARCA1, SMARCA5, SMARCC1, SMARCC2, SNAPC4, TADA2A, TADA2B, TERB1, TERF1, TERF2, TRERF1, TTF1
ZKSCAN2, ZNF541, ZSCAN20, ZZZ3